Ift27 (MGI:MGI:1914292)
GO-CAM causal activity model. Organism: Mus musculus.

Annotated activities:
- Ift27 acts causally upstream of or within inner ear receptor cell stereocilium organization (occurs in cochlea) [PMID 25605782]
- Ift27 acts causally upstream of or within cochlea development (occurs in cochlea) [PMID 25605782]
- Ift27 acts causally upstream of or within intraciliary transport [PMID 19253336]
- Ift27 has protein binding; input Rabl2 [PMID 23055941]
- Ift27 has protein binding; input Lztfl1; occurs in cytoplasm [PMID 34023333]
Other statements:
- Ift27 (located in centrosome) [PMID 19253336]
- Ift27 (located in cilium) [PMID 19253336]
- Ift27 (located in cytoplasm) [PMID 34023333]
- Ift27 (located in nucleus) [PMID 34023333]
- Ift27 (located in sperm midpiece (part of testis; part of spermatid)) [PMID 23055941]
- Ift27 (located in sperm principal piece (part of spermatid; part of testis)) [PMID 23055941]
- Ift27 (part of intraciliary transport particle B (located in spermatid (part of testis))) [PMID 23055941]
- Ift27 (part of intraciliary transport particle B) [PMID 19253336]